# EXT1/EXT2
Type: complex
Organism: Homo sapiens
Identifier: SIGNOR-C51
Members: EXT1, EXT2

Targets:
- EXT1/EXT2 (complex) up-regulates the quantity of heparan sulfate octasaccharide (small molecule) by chemical modification. PMID 20377530